glycycoumarin
Homo sapiens, Comparative Toxicogenomics Database, MeSH C515155

Glycycoumarin binds to protein:
- PPARG (PMID 14608046)
